Relations of Homo sapiens LINC00921 in Comparative Toxicogenomics Database, through Pathway Commons

LINC00921 is affected by N,N-diethyl-m-toluamide [PMID 28991164]; fipronil [PMID 28991164]; nickel atom [PMID 25583101].